OVARIOLEUKODYSTROPHY
Organism: Homo sapiens
Source: DisGeNet, disease

Members (6):
- AARS2, EIF2B1, EIF2B2, EIF2B3, EIF2B4, EIF2B5